Tetrachlorodibenzodioxin (part 17 of 41)
Mus musculus, Comparative Toxicogenomics Database, MeSH D013749

- [Tetrachlorodibenzodioxin co-treated with Ethinyl Estradiol] results in increased expression of CALY mRNA (PMID 17942748)
- [Tetrachlorodibenzodioxin co-treated with Ethinyl Estradiol] results in increased expression of CAMK1 mRNA (PMID 17942748)
- [Tetrachlorodibenzodioxin co-treated with Ethinyl Estradiol] results in increased expression of CAMK1D mRNA (PMID 17942748)
- [Tetrachlorodibenzodioxin co-treated with Ethinyl Estradiol] results in increased expression of CAMK4 mRNA (PMID 17942748)
- [Tetrachlorodibenzodioxin co-treated with Ethinyl Estradiol] results in increased expression of CAMKK2 mRNA (PMID 17942748)
- [Tetrachlorodibenzodioxin affects the methylation of CAMKMT intron] which results in decreased expression of CAMKMT mRNA (PMID 33017471, 33017471)
- [Tetrachlorodibenzodioxin co-treated with Ethinyl Estradiol] results in increased expression of CAMP mRNA (PMID 17942748)
- [Tetrachlorodibenzodioxin co-treated with Ethinyl Estradiol] results in increased expression of CANT1 mRNA (PMID 17942748)
- [Tetrachlorodibenzodioxin co-treated with Ethinyl Estradiol] results in increased expression of CAPG mRNA (PMID 17942748)
- [Tetrachlorodibenzodioxin co-treated with Ethinyl Estradiol] results in increased expression of CAPZA1 mRNA (PMID 17942748)
- [Tetrachlorodibenzodioxin co-treated with Ethinyl Estradiol] results in increased expression of CAPZA3 mRNA (PMID 17942748)
- [Tetrachlorodibenzodioxin co-treated with Ethinyl Estradiol] results in increased expression of CAPZB mRNA (PMID 17942748)
- TIPARP gene mutant form promotes the reaction [Tetrachlorodibenzodioxin results in decreased expression of CAR1 mRNA] (PMID 34129049)
- [Tetrachlorodibenzodioxin co-treated with Ethinyl Estradiol] results in increased expression of CAR2 mRNA (PMID 17942748)
- [TIPARP gene mutant form results in increased susceptibility to Tetrachlorodibenzodioxin] which results in increased expression of CAR2 mRNA (PMID 25975270)
- [Tetrachlorodibenzodioxin co-treated with Ethinyl Estradiol] results in decreased expression of CAR3 mRNA (PMID 17942748)
- [Tetrachlorodibenzodioxin co-treated with Ethinyl Estradiol] results in increased expression of CAR5B mRNA (PMID 17942748)
- [Tetrachlorodibenzodioxin co-treated with Ethinyl Estradiol] results in increased expression of CARD10 mRNA (PMID 17942748)
- [Tetrachlorodibenzodioxin co-treated with Ethinyl Estradiol] results in increased expression of CARHSP1 mRNA (PMID 17942748)
- [TIPARP gene mutant form results in increased susceptibility to Tetrachlorodibenzodioxin] which results in decreased expression of CARMIL1 mRNA (PMID 25975270)
- [Tetrachlorodibenzodioxin co-treated with Ethinyl Estradiol] results in increased expression of CARS1 mRNA (PMID 17942748)
- [Tetrachlorodibenzodioxin co-treated with Ethinyl Estradiol] results in increased expression of CASP1 mRNA (PMID 17942748)
- Tetrachlorodibenzodioxin inhibits the reaction [Lipopolysaccharides results in increased activity of CASP1 protein] (PMID 12878042)
- [Tetrachlorodibenzodioxin co-treated with Ethinyl Estradiol] results in decreased expression of CASP2 mRNA (PMID 17942748)
- IGFBP6 protein promotes the reaction [Tetrachlorodibenzodioxin results in increased activity of CASP3 protein] (PMID 12962974)
- NFE2L2 gene mutant form promotes the reaction [Tetrachlorodibenzodioxin results in increased activity of CASP3 protein] (PMID 21846477)
- Tetrachlorodibenzodioxin inhibits the reaction [Lipopolysaccharides results in increased activity of CASP3 protein] (PMID 12878042)
- Tetrachlorodibenzodioxin results in increased cleavage of and affects the activity of CASP3 protein (PMID 15664267)
- Tetrachlorodibenzodioxin results in increased cleavage of and results in increased activity of CASP3 protein (PMID 14718643)
- [Tetrachlorodibenzodioxin co-treated with Ethinyl Estradiol] results in decreased expression of CASP6 mRNA (PMID 17942748)
- [TIPARP gene mutant form results in increased susceptibility to Tetrachlorodibenzodioxin] which results in increased expression of CASP6 mRNA (PMID 25975270)
- [Tetrachlorodibenzodioxin co-treated with Ethinyl Estradiol] results in increased expression of CASP7 mRNA (PMID 17942748)
- NFE2L2 gene mutant form promotes the reaction [Tetrachlorodibenzodioxin results in increased activity of CASP8 protein] (PMID 21846477)
- Tetrachlorodibenzodioxin results in increased cleavage of and affects the activity of CASP8 protein (PMID 15664267)
- [NFE2L2 gene mutant form results in increased susceptibility to Tetrachlorodibenzodioxin] which results in decreased expression of CAT mRNA (PMID 21846477)
- Tetrachlorodibenzodioxin inhibits the reaction [NFE2L2 gene mutant form results in increased activity of CAT protein] (PMID 21846477)
- [TIPARP gene mutant form results in increased susceptibility to Tetrachlorodibenzodioxin] which results in increased expression of CAV1 mRNA (PMID 25975270)
- [TIPARP gene mutant form results in increased susceptibility to Tetrachlorodibenzodioxin] which results in decreased expression of CAVIN2 mRNA (PMID 25975270)
- [Tetrachlorodibenzodioxin co-treated with Ethinyl Estradiol] results in increased expression of CBFA2T3 mRNA (PMID 17942748)
- [Tetrachlorodibenzodioxin co-treated with Ethinyl Estradiol] results in increased expression of CBFB mRNA (PMID 17942748)
- 2-methyl-2H-pyrazole-3-carboxylic acid (2-methyl-4-o-tolylazophenyl)amide inhibits the reaction [Tetrachlorodibenzodioxin results in increased expression of CBL mRNA] (PMID 39880321)
- 2-methyl-2H-pyrazole-3-carboxylic acid (2-methyl-4-o-tolylazophenyl)amide inhibits the reaction [Tetrachlorodibenzodioxin results in increased expression of CBL protein] (PMID 39880321)
- [Tetrachlorodibenzodioxin co-treated with Ethinyl Estradiol] results in increased expression of CBL mRNA (PMID 17942748)
- [TIPARP gene mutant form results in increased susceptibility to Tetrachlorodibenzodioxin] which results in decreased expression of CBLL1 mRNA (PMID 25975270)
- [Tetrachlorodibenzodioxin co-treated with Ethinyl Estradiol] results in increased expression of CBLN2 mRNA (PMID 17942748)
- [Tetrachlorodibenzodioxin co-treated with Ethinyl Estradiol] results in increased expression of CBR1 mRNA (PMID 17942748)
- [TIPARP gene mutant form results in increased susceptibility to Tetrachlorodibenzodioxin] which results in increased expression of CBR3 mRNA (PMID 25975270)
- [TIPARP gene mutant form results in increased susceptibility to Tetrachlorodibenzodioxin] which results in decreased expression of CBX8 mRNA (PMID 25975270)
- [Tetrachlorodibenzodioxin co-treated with Ethinyl Estradiol] results in increased expression of CBY1 mRNA (PMID 17942748)
- [Tetrachlorodibenzodioxin co-treated with Lipopolysaccharides] results in increased methylation of CCDC137 gene (PMID 21212295)
- [TIPARP gene mutant form results in increased susceptibility to Tetrachlorodibenzodioxin] which results in decreased expression of CCDC137 mRNA (PMID 25975270)
- [Tetrachlorodibenzodioxin co-treated with Ethinyl Estradiol] results in increased expression of CCDC9 mRNA (PMID 17942748)
- [TIPARP gene mutant form results in increased susceptibility to Tetrachlorodibenzodioxin] which results in increased expression of CCDC93 mRNA (PMID 25975270)
- [Tetrachlorodibenzodioxin co-treated with Ethinyl Estradiol] results in increased expression of CCL11 mRNA (PMID 17942748)
- Tetrachlorodibenzodioxin inhibits the reaction [Dextran Sulfate results in increased secretion of CCL11 protein] (PMID 21858153)
- [Tetrachlorodibenzodioxin co-treated with Ethinyl Estradiol] results in increased expression of CCL17 mRNA (PMID 17942748)
- Tetrachlorodibenzodioxin inhibits the reaction [Lipopolysaccharides results in increased expression of CCL18 mRNA] (PMID 23999131)
- [Chlorodiphenyl (54% Chlorine) co-treated with Tetrachlorodibenzodioxin] results in increased expression of CCL2 (PMID 24582691)
- [Dietary Sucrose co-treated with Dietary Fats co-treated with bisphenol A co-treated with Diethylhexyl Phthalate co-treated with Tetrachlorodibenzodioxin co-treated with 2,4,5,2',4',5'-hexachlorobiphenyl] results in increased expression of CCL2 mRNA (PMID 30722647)
- [Tetrachlorodibenzodioxin co-treated with 2,4,5,2',4',5'-hexachlorobiphenyl co-treated with Diethylhexyl Phthalate co-treated with bisphenol A] inhibits the reaction [Estrogens deficiency results in increased expression of CCL2 mRNA] (PMID 29175711)
- [Tetrachlorodibenzodioxin co-treated with EGF protein] inhibits the reaction [[Dexamethasone co-treated with Rosiglitazone co-treated with 1-Methyl-3-isobutylxanthine co-treated with INS1 protein] results in decreased expression of CCL2 mRNA] (PMID 16054899)
- [Tetrachlorodibenzodioxin co-treated with EGF protein] results in increased expression of CCL2 mRNA (PMID 16054899)
- [Tetrachlorodibenzodioxin co-treated with Ethinyl Estradiol] results in increased expression of CCL2 mRNA (PMID 17942748)
- Tetrachlorodibenzodioxin inhibits the reaction [[Dexamethasone co-treated with Rosiglitazone co-treated with 1-Methyl-3-isobutylxanthine co-treated with INS1 protein] results in decreased expression of CCL2 mRNA] (PMID 16054899)
- Tetrachlorodibenzodioxin inhibits the reaction [Dextran Sulfate results in increased secretion of CCL2 protein] (PMID 21858153)
- Tetrachlorodibenzodioxin results in increased expression of and results in increased secretion of CCL2 protein (PMID 24154488)
- [Tetrachlorodibenzodioxin co-treated with IL1B protein] results in increased expression of CCL20 mRNA (PMID 26259605)
- [Tetrachlorodibenzodioxin co-treated with Lipopolysaccharides] results in increased expression of CCL20 mRNA (PMID 26259605)
- [Tetrachlorodibenzodioxin co-treated with Ethinyl Estradiol] results in decreased expression of CCL21B mRNA (PMID 17942748)
- [TIPARP gene mutant form results in increased susceptibility to Tetrachlorodibenzodioxin] which results in increased expression of CCL28 mRNA (PMID 25975270)
- [bisphenol A co-treated with Tetrachlorodibenzodioxin co-treated with 2,4,5,2',4',5'-hexachlorobiphenyl co-treated with Diethylhexyl Phthalate] affects the reaction [[Dietary Fats co-treated with Sucrose] affects the expression of CCL5 mRNA] (PMID 25909471)
- [Tetrachlorodibenzodioxin co-treated with TNF protein] affects the expression of CCL5 mRNA (PMID 21979172)
- Tetrachlorodibenzodioxin inhibits the reaction [TNF protein results in increased expression of CCL5 mRNA] (PMID 21979172)
- Tetrachlorodibenzodioxin inhibits the reaction [EGF protein results in increased expression of CCL7 mRNA] (PMID 15667827)
- [Tetrachlorodibenzodioxin co-treated with Ethinyl Estradiol] results in increased expression of CCL8 mRNA (PMID 17942748)
- [Tetrachlorodibenzodioxin co-treated with Ethinyl Estradiol] results in increased expression of CCN1 mRNA (PMID 17942748)
- [TIPARP gene mutant form results in increased susceptibility to Tetrachlorodibenzodioxin] which results in decreased expression of CCN2 mRNA (PMID 25975270)
- [Tetrachlorodibenzodioxin co-treated with EGF protein] inhibits the reaction [[Dexamethasone co-treated with Rosiglitazone co-treated with 1-Methyl-3-isobutylxanthine co-treated with INS1 protein] results in decreased expression of CCN5 mRNA] (PMID 16054899)
- [Tetrachlorodibenzodioxin co-treated with EGF protein] results in increased expression of CCN5 mRNA (PMID 16054899)
- Tetrachlorodibenzodioxin inhibits the reaction [[Dexamethasone co-treated with Rosiglitazone co-treated with 1-Methyl-3-isobutylxanthine co-treated with INS1 protein] results in decreased expression of CCN5 mRNA] (PMID 16054899)
- 2-methyl-2H-pyrazole-3-carboxylic acid (2-methyl-4-o-tolylazophenyl)amide inhibits the reaction [Tetrachlorodibenzodioxin results in decreased expression of CCNA2 protein] (PMID 24013123)
- 3'-methoxy-4'-nitroflavone inhibits the reaction [Tetrachlorodibenzodioxin results in decreased expression of CCNA2 protein] (PMID 24013123)
- Tetrachlorodibenzodioxin inhibits the reaction [Estradiol results in increased expression of CCNA2 mRNA] (PMID 11861973)
- Tetrachlorodibenzodioxin promotes the reaction [1,4-bis(2-(3,5-dichloropyridyloxy))benzene promotes the reaction [CDK2 protein binds to CCNA2 protein]] (PMID 20637255)
- Tetrachlorodibenzodioxin promotes the reaction [1,4-bis(2-(3,5-dichloropyridyloxy))benzene promotes the reaction [CDK2 protein binds to CCNA2 protein binds to CDKN1A protein]] (PMID 20637255)
- [Tetrachlorodibenzodioxin promotes the reaction [1,4-bis(2-(3,5-dichloropyridyloxy))benzene promotes the reaction [CDK2 protein binds to CCNA2 protein binds to CDKN1A protein]]] which results in decreased activity of CDK2 protein (PMID 20637255)
- Tetrachlorodibenzodioxin promotes the reaction [1,4-bis(2-(3,5-dichloropyridyloxy))benzene promotes the reaction [CDK2 protein binds to CCNA2 protein binds to CDKN1B protein]] (PMID 20637255)
- [Tetrachlorodibenzodioxin promotes the reaction [1,4-bis(2-(3,5-dichloropyridyloxy))benzene promotes the reaction [CDK2 protein binds to CCNA2 protein binds to CDKN1B protein]]] which results in decreased activity of CDK2 protein (PMID 20637255)
- Tetrachlorodibenzodioxin promotes the reaction [1,4-bis(2-(3,5-dichloropyridyloxy))benzene results in increased expression of CCNA2 protein] (PMID 20637255)
- Tetrachlorodibenzodioxin inhibits the reaction [Estradiol results in increased expression of CCNB1 mRNA] (PMID 11861973)
- [Tetrachlorodibenzodioxin co-treated with Ethinyl Estradiol] results in increased expression of CCNB2 mRNA (PMID 17942748)
- 2-methyl-2H-pyrazole-3-carboxylic acid (2-methyl-4-o-tolylazophenyl)amide inhibits the reaction [Tetrachlorodibenzodioxin results in decreased expression of CCND1 protein] (PMID 24013123)
- 3'-methoxy-4'-nitroflavone inhibits the reaction [Tetrachlorodibenzodioxin results in decreased expression of CCND1 protein] (PMID 24013123)
- [Tetrachlorodibenzodioxin co-treated with Ethinyl Estradiol] results in increased expression of CCND1 mRNA (PMID 17942748)
- Tetrachlorodibenzodioxin inhibits the reaction [EGF protein results in increased expression of CCND1 protein] (PMID 20486776)
- Tetrachlorodibenzodioxin inhibits the reaction [IGF1 protein results in increased expression of CCND1 protein] (PMID 20486776)
- Tetrachlorodibenzodioxin inhibits the reaction [SHH protein results in increased expression of CCND1 protein] (PMID 20486776)
- Tetrachlorodibenzodioxin promotes the reaction [1,4-bis(2-(3,5-dichloropyridyloxy))benzene promotes the reaction [CDK4 protein binds to CCND1 protein]] (PMID 20637255)
- [TIPARP gene mutant form results in increased susceptibility to Tetrachlorodibenzodioxin] which results in decreased expression of CCND1 mRNA (PMID 25975270)
- [Tetrachlorodibenzodioxin co-treated with Ethinyl Estradiol] results in decreased expression of CCND2 mRNA (PMID 17942748)
- Tetrachlorodibenzodioxin inhibits the reaction [Estradiol results in increased expression of CCND2 mRNA] (PMID 11861973)
- [Tetrachlorodibenzodioxin co-treated with Ethinyl Estradiol] results in increased expression of CCND3 mRNA (PMID 17942748)
- Tetrachlorodibenzodioxin inhibits the reaction [CCNE1 protein binds to CDK2 protein] (PMID 16636136)
- Tetrachlorodibenzodioxin promotes the reaction [1,4-bis(2-(3,5-dichloropyridyloxy))benzene promotes the reaction [CDK2 protein binds to CCNE1 protein]] (PMID 20637255)
- Tetrachlorodibenzodioxin promotes the reaction [1,4-bis(2-(3,5-dichloropyridyloxy))benzene promotes the reaction [CDK2 protein binds to CCNE1 protein binds to CDKN1A protein]] (PMID 20637255)
- [Tetrachlorodibenzodioxin promotes the reaction [1,4-bis(2-(3,5-dichloropyridyloxy))benzene promotes the reaction [CDK2 protein binds to CCNE1 protein binds to CDKN1A protein]]] which results in decreased activity of CDK2 protein (PMID 20637255)
- Tetrachlorodibenzodioxin promotes the reaction [1,4-bis(2-(3,5-dichloropyridyloxy))benzene promotes the reaction [CDK2 protein binds to CCNE1 protein binds to CDKN1B protein]] (PMID 20637255)
- [Tetrachlorodibenzodioxin promotes the reaction [1,4-bis(2-(3,5-dichloropyridyloxy))benzene promotes the reaction [CDK2 protein binds to CCNE1 protein binds to CDKN1B protein]]] which results in decreased activity of CDK2 protein (PMID 20637255)
- [TIPARP gene mutant form results in increased susceptibility to Tetrachlorodibenzodioxin] which results in decreased expression of CCNE1 mRNA (PMID 25975270)
- [TIPARP gene mutant form results in increased susceptibility to Tetrachlorodibenzodioxin] which results in decreased expression of CCNE2 mRNA (PMID 25975270)
- [Tetrachlorodibenzodioxin co-treated with Ethinyl Estradiol] results in increased expression of CCNF mRNA (PMID 17942748)
- [Tetrachlorodibenzodioxin co-treated with Ethinyl Estradiol] results in increased expression of CCNG1 mRNA (PMID 17942748)
- [TIPARP gene mutant form results in increased susceptibility to Tetrachlorodibenzodioxin] which results in increased expression of CCNG2 mRNA (PMID 25975270)
- [Tetrachlorodibenzodioxin co-treated with Ethinyl Estradiol] results in increased expression of CCNH mRNA (PMID 17942748)
- [Tetrachlorodibenzodioxin co-treated with Ethinyl Estradiol] results in decreased expression of CCNL1 mRNA (PMID 17942748)
- [TIPARP gene mutant form results in increased susceptibility to Tetrachlorodibenzodioxin] which results in decreased expression of CCNT1 mRNA (PMID 25975270)
- 2,4,5,2',4',5'-hexachlorobiphenyl inhibits the reaction [Tetrachlorodibenzodioxin results in increased expression of CCR5 mRNA] (PMID 21851831)
- [Tetrachlorodibenzodioxin co-treated with Ethinyl Estradiol] results in increased expression of CCR5 mRNA (PMID 17942748)
- Tetrachlorodibenzodioxin inhibits the reaction [2,4,5,2',4',5'-hexachlorobiphenyl results in decreased expression of CCR5 mRNA] (PMID 21851831)
- [Tetrachlorodibenzodioxin co-treated with Ethinyl Estradiol] results in increased expression of CCR6 mRNA (PMID 17942748)
- [Tetrachlorodibenzodioxin co-treated with Ethinyl Estradiol] results in increased expression of CCRL2 mRNA (PMID 17942748)
- [TIPARP gene mutant form results in increased susceptibility to Tetrachlorodibenzodioxin] which results in increased expression of CCS mRNA (PMID 25975270)
- [Tetrachlorodibenzodioxin co-treated with Ethinyl Estradiol] results in increased expression of CCT2 mRNA (PMID 17942748)
- [Tetrachlorodibenzodioxin co-treated with Ethinyl Estradiol] results in increased expression of CCT3 mRNA (PMID 17942748)
- [Tetrachlorodibenzodioxin co-treated with Ethinyl Estradiol] results in increased expression of CCT4 mRNA (PMID 17942748)
- [Tetrachlorodibenzodioxin co-treated with Ethinyl Estradiol] results in increased expression of CCT5 mRNA (PMID 17942748)
- [Tetrachlorodibenzodioxin co-treated with Ethinyl Estradiol] results in increased expression of CCT6A mRNA (PMID 17942748)
- [Tetrachlorodibenzodioxin co-treated with Ethinyl Estradiol] results in increased expression of CCT7 mRNA (PMID 17942748)
- [Tetrachlorodibenzodioxin co-treated with Ethinyl Estradiol] results in increased expression of CCT8 mRNA (PMID 17942748)
- [Tetrachlorodibenzodioxin co-treated with Ethinyl Estradiol] results in increased expression of CD14 mRNA (PMID 17942748)
- [Tetrachlorodibenzodioxin co-treated with Ethinyl Estradiol] results in increased expression of CD164 mRNA (PMID 17942748)
- [Tetrachlorodibenzodioxin co-treated with Ethinyl Estradiol] results in increased expression of CD200 mRNA (PMID 17942748)
- [Tetrachlorodibenzodioxin co-treated with Ethinyl Estradiol] results in increased expression of CD22 mRNA (PMID 17942748)
- Resveratrol inhibits the reaction [Tetrachlorodibenzodioxin results in decreased expression of CD24A protein] (PMID 20715097)
- [Tetrachlorodibenzodioxin co-treated with Ethinyl Estradiol] results in increased expression of CD2BP2 mRNA (PMID 17942748)
- Dietary Fats promotes the reaction [Tetrachlorodibenzodioxin results in increased expression of CD36 mRNA] (PMID 27713108)
- [Dietary Sucrose co-treated with Dietary Fats co-treated with bisphenol A co-treated with Diethylhexyl Phthalate co-treated with Tetrachlorodibenzodioxin co-treated with 2,4,5,2',4',5'-hexachlorobiphenyl] results in increased expression of CD36 mRNA (PMID 30722647)
- [Tetrachlorodibenzodioxin co-treated with bisphenol A co-treated with 2,4,5,2',4',5'-hexachlorobiphenyl co-treated with Diethylhexyl Phthalate co-treated with Dietary Fats] results in increased expression of CD36 mRNA (PMID 23756648)
- [Tetrachlorodibenzodioxin co-treated with Ethinyl Estradiol] results in decreased expression of CD36 mRNA (PMID 17942748)
- TIPARP gene mutant form inhibits the reaction [Tetrachlorodibenzodioxin results in increased expression of CD36 mRNA] (PMID 25975270)
- TIPARP gene mutant form promotes the reaction [Tetrachlorodibenzodioxin results in increased expression of CD36 mRNA] (PMID 34129049)
- [Tetrachlorodibenzodioxin co-treated with Ethinyl Estradiol] results in increased expression of CD38 mRNA (PMID 17942748)
- [Tetrachlorodibenzodioxin co-treated with Ethinyl Estradiol] results in decreased expression of CD3D mRNA (PMID 17942748)
- Resveratrol inhibits the reaction [Tetrachlorodibenzodioxin results in increased expression of CD3E protein] (PMID 20715097)
- Resveratrol inhibits the reaction [Tetrachlorodibenzodioxin results in decreased expression of CD4 protein] (PMID 20715097)
- [Tetrachlorodibenzodioxin co-treated with Ethinyl Estradiol] results in increased expression of CD4 mRNA (PMID 17942748)
- [Tetrachlorodibenzodioxin co-treated with CD40LG protein] results in increased expression of PAX5 mRNA (PMID 21807014)
- [Tetrachlorodibenzodioxin co-treated with CD40LG protein] results in increased expression of PAX5 protein (PMID 21807014)
- Tetrachlorodibenzodioxin inhibits the reaction [CD40LG protein results in increased expression of CD80 protein] (PMID 21807014)
- Tetrachlorodibenzodioxin inhibits the reaction [CD40LG protein results in increased expression of PRDM1 mRNA] (PMID 21807014)
- Tetrachlorodibenzodioxin inhibits the reaction [CD40LG protein results in increased expression of PRDM1 protein] (PMID 21807014)
- Resveratrol inhibits the reaction [Tetrachlorodibenzodioxin results in increased expression of CD44 protein] (PMID 20715097)
- [Tetrachlorodibenzodioxin co-treated with Ethinyl Estradiol] results in increased expression of CD48 mRNA (PMID 17942748)
- [Tetrachlorodibenzodioxin co-treated with Ethinyl Estradiol] results in increased expression of CD53 mRNA (PMID 17942748)
- [Tetrachlorodibenzodioxin co-treated with Ethinyl Estradiol] results in increased expression of CD55 mRNA (PMID 17942748)
- [TIPARP gene mutant form results in increased susceptibility to Tetrachlorodibenzodioxin] which results in decreased expression of CD55 mRNA (PMID 25975270)
- [Tetrachlorodibenzodioxin co-treated with Ethinyl Estradiol] results in increased expression of CD55B mRNA (PMID 17942748)
- [Tetrachlorodibenzodioxin co-treated with Ethinyl Estradiol] results in increased expression of CD63 mRNA (PMID 17942748)
- Tetrachlorodibenzodioxin affects the reaction [Lipopolysaccharides results in increased expression of CD69 protein] (PMID 20348231)
- [Tetrachlorodibenzodioxin co-treated with Ethinyl Estradiol] results in increased expression of CD7 mRNA (PMID 17942748)
- [Tetrachlorodibenzodioxin co-treated with Ethinyl Estradiol] results in decreased expression of CD74 mRNA (PMID 17942748)
- [Tetrachlorodibenzodioxin co-treated with Ethinyl Estradiol] results in increased expression of CD79B mRNA (PMID 17942748)
- Tetrachlorodibenzodioxin inhibits the reaction [Lipopolysaccharides results in increased expression of CD80 protein] (PMID 20348231)
- [Tetrachlorodibenzodioxin co-treated with Lipopolysaccharides] results in increased expression of CD86 mRNA (PMID 29689377)
- Tetrachlorodibenzodioxin inhibits the reaction [Lipopolysaccharides results in increased expression of CD86 protein] (PMID 20348231)
- Tetrachlorodibenzodioxin promotes the reaction [[CpG ODN 1826 binds to and results in increased activity of TLR9 protein] which results in increased expression of CD86 protein] (PMID 21097750)
- Tetrachlorodibenzodioxin promotes the reaction [[Imiquimod binds to and results in increased activity of TLR7 protein] which results in increased expression of CD86 protein] (PMID 21097750)
- Tetrachlorodibenzodioxin promotes the reaction [[Lipopolysaccharides binds to and results in increased activity of TLR4 protein] which results in increased expression of CD86 protein] (PMID 21097750)
- Resveratrol inhibits the reaction [Tetrachlorodibenzodioxin results in decreased expression of CD8A protein] (PMID 20715097)
- [Tetrachlorodibenzodioxin co-treated with Ethinyl Estradiol] results in increased expression of CD8A mRNA (PMID 17942748)
- [Tetrachlorodibenzodioxin co-treated with Ethinyl Estradiol] results in increased expression of CD8B1 mRNA (PMID 17942748)
- CD9 promotes the reaction [Tetrachlorodibenzodioxin results in increased activity of CYP1A1 protein] (PMID 23997114)
- [Tetrachlorodibenzodioxin co-treated with Ethinyl Estradiol] results in increased expression of CD96 mRNA (PMID 17942748)
- [TIPARP gene mutant form results in increased susceptibility to Tetrachlorodibenzodioxin] which results in increased expression of CDC14B mRNA (PMID 25975270)
- [Tetrachlorodibenzodioxin co-treated with Ethinyl Estradiol] results in increased expression of CDC16 mRNA (PMID 17942748)
- [Tetrachlorodibenzodioxin co-treated with Ethinyl Estradiol] results in increased expression of CDC25A mRNA (PMID 17942748)
- [Tetrachlorodibenzodioxin co-treated with Ethinyl Estradiol] results in increased expression of CDC25C mRNA (PMID 17942748)
- [Tetrachlorodibenzodioxin co-treated with Ethinyl Estradiol] results in increased expression of CDC26 mRNA (PMID 17942748)
- [Tetrachlorodibenzodioxin co-treated with Ethinyl Estradiol] results in increased expression of CDC37 mRNA (PMID 17942748)
- [Tetrachlorodibenzodioxin co-treated with Ethinyl Estradiol] results in increased expression of CDC37L1 mRNA (PMID 17942748)
- [Tetrachlorodibenzodioxin co-treated with Ethinyl Estradiol] results in increased expression of CDC42 mRNA (PMID 17942748)
- [TIPARP gene mutant form results in increased susceptibility to Tetrachlorodibenzodioxin] which results in increased expression of CDC42BPB mRNA (PMID 25975270)
- [Tetrachlorodibenzodioxin co-treated with Ethinyl Estradiol] results in increased expression of CDC42EP1 mRNA (PMID 17942748)
- [Tetrachlorodibenzodioxin co-treated with Ethinyl Estradiol] results in increased expression of CDC42EP2 mRNA (PMID 17942748)
- [Tetrachlorodibenzodioxin co-treated with Ethinyl Estradiol] results in decreased expression of CDC42EP5 mRNA (PMID 17942748)
- [Tetrachlorodibenzodioxin co-treated with Ethinyl Estradiol] results in increased expression of CDC42SE1 mRNA (PMID 17942748)
- [Tetrachlorodibenzodioxin co-treated with Ethinyl Estradiol] results in increased expression of CDC6 mRNA (PMID 17942748)
- [Tetrachlorodibenzodioxin co-treated with Ethinyl Estradiol] results in increased expression of CDC7 mRNA (PMID 17942748)
- [Tetrachlorodibenzodioxin co-treated with Ethinyl Estradiol] results in increased expression of CDCA4 mRNA (PMID 17942748)
- [Tetrachlorodibenzodioxin co-treated with Ethinyl Estradiol] results in increased expression of CDCA5 mRNA (PMID 17942748)
- [Tetrachlorodibenzodioxin co-treated with Ethinyl Estradiol] results in increased expression of CDCA8 mRNA (PMID 17942748)
- [Tetrachlorodibenzodioxin co-treated with Ethinyl Estradiol] results in increased expression of CDH13 mRNA (PMID 17942748)
- Tetrachlorodibenzodioxin inhibits the reaction [[Dexamethasone co-treated with Rosiglitazone co-treated with 1-Methyl-3-isobutylxanthine co-treated with INS1 protein] results in increased expression of CDH13 mRNA] (PMID 16054899)
- [Tetrachlorodibenzodioxin co-treated with Ethinyl Estradiol] results in increased expression of CDH16 mRNA (PMID 17942748)
- [Tetrachlorodibenzodioxin co-treated with Ethinyl Estradiol] results in increased expression of CDH2 mRNA (PMID 17942748)
- [TIPARP gene mutant form results in increased susceptibility to Tetrachlorodibenzodioxin] which results in increased expression of CDH2 mRNA (PMID 25975270)
- [Tetrachlorodibenzodioxin co-treated with Ethinyl Estradiol] results in increased expression of CDH23 mRNA (PMID 17942748)
- [Tetrachlorodibenzodioxin co-treated with Ethinyl Estradiol] results in increased expression of CDHR1 mRNA (PMID 17942748)
- [Tetrachlorodibenzodioxin co-treated with Ethinyl Estradiol] results in increased expression of CDK1 mRNA (PMID 17942748)
- [Tetrachlorodibenzodioxin co-treated with Ethinyl Estradiol] results in increased expression of CDK12 mRNA (PMID 17942748)
- [Tetrachlorodibenzodioxin co-treated with Ethinyl Estradiol] results in increased expression of CDK14 mRNA (PMID 17942748)
- [Tetrachlorodibenzodioxin co-treated with Ethinyl Estradiol] results in increased expression of CDK18 mRNA (PMID 17942748)
- [Tetrachlorodibenzodioxin co-treated with Ethinyl Estradiol] results in increased expression of CDK20 mRNA (PMID 17942748)
- [TIPARP gene mutant form results in increased susceptibility to Tetrachlorodibenzodioxin] which results in decreased expression of CDK20 mRNA (PMID 25975270)
- [Tetrachlorodibenzodioxin co-treated with Ethinyl Estradiol] results in increased expression of CDK3 mRNA (PMID 17942748)
- Tetrachlorodibenzodioxin promotes the reaction [1,4-bis(2-(3,5-dichloropyridyloxy))benzene results in increased activity of CDK4 protein] (PMID 20637255)
- NFE2L2 gene mutant form promotes the reaction [Tetrachlorodibenzodioxin results in increased expression of CDKN1A mRNA] (PMID 21846477)
